Curated chemical-gene interactions, Comparative Toxicogenomics Database
Organism: Homo sapiens

Interactions in context:
- CYP27A1 protein results in increased secretion of the compound (PMID 12117727)
- CYP46A1 protein results in increased hydroxylation of the compound (PMID 14640697)
- [the compound co-treated with NAD] binds to HSD17B10 protein (PMID 25526675)
- SULT2A1 protein results in increased sulfation of the compound (PMID 21839837)

Compound: Cholestanol (MeSH D004083)
